CSN3 (casein kappa)
Signalling relations curated in SPIKE. Organism: Homo sapiens.

Interacts with: ZHX2 (Y2H) [PMID 12620389]; ARAF (Y2H) [PMID 12620389]; DDB1 (Y2H) [PMID 10777491]; CSNK2A2 (IP) [PMID 16189514]; IKBKG (Y2H) [PMID 11418127]; PHYH (IP) [PMID 17353931]; HLA-B (IP) [PMID 17353931]